MNXR123773: arachidonate 5-lipoxygenase

Reaction: 4(S)-hydroperoxy-17(R)-hydroxydocosahexaenoic acid (MNXM114456) = H(+) (MNXM1) + 4,5-epoxy-17R-hydroxy-docosahexaenoate (MNXM37135) + H2O (WATER)
Mass and charge balanced.
EC numbers: 1.13.11.34 (arachidonate 5-lipoxygenase)

The same reaction in each source database:
- MetaCyc RXN66-504: (4S,17R)-17-hydroxy-4-hydroperoxydocosahexaenoate => 4,5-epoxy-17R-hydroxy-docosahexaenoate + H2O
- ModelSEED rxn47491: (4S,5E,7Z,10Z,13Z,15E,17R,19Z)-4-hydroperoxy17-hydroxydocosa-5,7,10,13,15,19-hexaenoate = H2O + 4,5-epoxy-17R-hydroxy-6E,8E,10Z,13Z,15E19Z-docosahexaenoate
